Data on one enzyme class from the literature (BRENDA) (part 1 of 14)

Enzyme: EC 3.2.1.17: lysozyme.
Protein:
- Tequatrovirus T4, Gallus gallus, Cervidae, Ovis aries, Heliothis virescens, Homo sapiens, Bos taurus, Streptococcus pneumoniae, Rattus norvegicus, Oryctolagus cuniculus, Saccharopolyspora erythraea, Streptomyces globisporus, Canis lupus familiaris, Anas platyrhynchos, Carica papaya, Staphylococcus aureus, Meleagris gallopavo, Anser sp., Ficus sp., Equus caballus, Casuarius casuarius, Rhea americana, Struthio camelus, Pseudomonas phage phiKMV, Crassostrea virginica, Bufo gargarizans andrewsi, Lambdavirus lambda, Helicoverpa zea, Streptococcus phage B30, Bacillus sp. (in: Bacteria), Larimichthys crocea, Salmo salar, Amyda cartilaginea, Chelonia mydas, Pelodiscus sinensis, Saxidomus purpurata, Liolophura japonica, Monodonta labio, Omphalius pfeifferi, Lactobacillus phage phigaY, Anopheles stephensi, Brassica oleracea, Oenococcus phage fOg44, Enterobacteria phage K11, Escherichia phage T7, Ruditapes philippinarum, Galleria mellonella, Bacillus anthracis, Gadus morhua, Apostichopus japonicus, Penaeus merguiensis, Mus musculus, Agrius convolvuli, Hirudo medicinalis, Hirudo orientalis, Hirudo verbana, Ginglymostoma cirratum, Suncus murinus, Bemisia tabaci, Penaeus penicillatus, Schistocerca gregaria [Dao-pin 1991, Anderson 1990, Ries-Kautt 1989, Alber 1987, Doucet 1987, Cho 1984, Dobson 1984, Lockey 1996, Wang 1984, Szewczyk 1983, Pahud 1982, Garcia 1999, Jensen 1972, Sidhan 1981, Carroll 1979, Perkins 1978, Fernandez-Sousa 1978, Morita 1978, Elwell 1977, Yonath 1977a, Yonath 1977b, White 1977, Yoshimoto 1976, Raghunathan 1976, Junowicz 1975]
- further papers [Wang 1991, Elwell 1975, Guenther 1974, Tsugita 1971, Barel 1972, Hermann 1971, Howard 1967, Hawiger 1968, LaRue 1970, Hermann 1970, Canfield 1971, Balekjian 1969, Glazer 1969, Parry 1969, Van den Berg 1999, Morozova-Roche 1997, Bernard 1990, Shu 1998, Koshiba 1999, Mande 2000, Kuroki 1998, Moss 1997, Van Damme 1994, Fischer 1992, Denton 1991]
- further papers [Ito 1990, Kikuchi 1994, Pechkova 2005, Brinkmann 2006, Lopez-Jaramillo 2005, Xu 2004, Pooart 2005, Ohkuri 2005, Lavigne 2004, Xue 2004, Zhao 2006, Callewaert 2005, Nakimbugwe 2006a, Liu 2004, Curcio 2005, van de Weert 2004, Su 2006, Donovan 2006, Ye 2008, Park 2006, Zheng 2006, Li 2007, Nakatani 2007, Smeller 2006, Desai 2006]
- further papers [Kyomuhendo 2007, Razavet 2007, Leon-Sicairos 2006, Thammasirirak 2006, Manas 2006, Miyauchi 2006, Miyauchi 2007, Yan 2008, Sugahara 2007, Dixit 2006, Yaghoubi 2007, Nakimbugwe 2006b, Chhabra 2007, Shashilov 2008, Nascimento 2008, Kawamura 2006, Alcantara 2007, Goto 2007, Nohara 2007, Altintas 2007, Yu 2006, Lerbret 2007, Zhang 2006, Tsuchiya 2007, Chang 2006]
- further papers [Chijiiwa 2006, Permyakov 2006, Xiong 2008, Hannig 2009, Kawamura 2008b, Andrejko 2008, Monterroso 2008, Frare 2009, Kyomuhendo 2008, Brundige 2008, Nonaka 2008, Niu 2010, Wang 2009b, Matsuoka 2009, Martinez-Fleites 2009, Helland 2009, Van Herreweghe 2010, Zhao 2010, Raccosta 2010, Wolman 2010, da Silva Freitas 2010, Subbaraman 2010, Cong 2009, Chakraborti 2010, Mai 2009]
- further papers [Byrne 2010, Casaite 2009, Ansari 2010, Ito 2010, Krupyanskii 2011, Groebner 2010, Moghadam 2011, Gill 2011, Yang 2011, Evran 2010, Calderon 2011, Permyakov 2010, Wang 2011, Park 2012, Liburdi 2012, Dang 2013, Ernest 2014, Baskova 2012, Sziegat 2012, Navarra 2013, Barros 2013, Hinds Vaughan 2013, Kim 2012, Moghadam 2012, Derde 2014]

References:
[Dao-pin 1991] Dao-pin, S.; Sauer, U.; Nicholson, H.; Matthews, B.W. Contributions of engineered surface salt bridges to the stability of T4 lysozyme determined by directed mutagenesis (1991), Biochemistry, 30, 7142-7153.
[Anderson 1990] Anderson, W.D.; Fink, A.L.; Perry, L.J.; Wetzel, R. Effect of an engineered disulfide bond on the folding of T4 lysozyme at low temperatures (1990), Biochemistry, 29, 3331-3337.
[Ries-Kautt 1989] Ries-Kautt, M.M.; Ducruix, A.F. Relative effectiveness of various ions on the solubility and crystal growth of lysozyme (1989), J. Biol. Chem., 264, 745-748.
[Alber 1987] Alber, T.; Matthews, W. Structure and thermal stability of phage T4 lysozyme (1987), Methods Enzymol., 154E, 511-533.
[Doucet 1987] Doucet, J.; Benoit, J.P. Molecular dynamics studied by analysis of the X-ray diffuse scattering from lysozyme crystals (1987), Nature, 325, 643-646.
[Cho 1984] Cho, R.K.; Okitani, A.; Kato, H. Chemical properties and polymerizing ability of the lysozyme monomer isolated after storage with glucose (1984), Agric. Biol. Chem., 48, 3081-3089.
[Dobson 1984] Dobson, D.E.; Prager, E.M.; Wilson, A.C. Stomach lysozymes of ruminants. I. Distribution and catalytic properties (1984), J. Biol. Chem., 259, 11607-11616.
[Lockey 1996] Lockey, T.D.; Ourth, D.D. Purification and characterization of lysozyme from hemolymph of Heliothis virescens larvae (1996), Biochem. Biophys. Res. Commun., 220, 502-508.
[Wang 1984] Wang, Ch.S.; Kloer, H.U. Purification of human lysozyme from milk and pancreatic juice (1984), Anal. Biochem., 139, 224-227.
[Szewczyk 1983] Szewczyk, B.; Skorko, R. Purification and some properties of bacteriophage T4 particle-associated lysozyme (1983), Eur. J. Biochem., 133, 717-722.
[Pahud 1982] Pahud, J.J.; Widmer, F. Calf rennet lysozyme (1982), Biochem. J., 201, 661-664.
[Garcia 1999] Garcia, P.; Gonzalez, M.P.; Garcia, E.; Garcia, J.L.; Lopez, R. The molecular characterization of the first autolytic lysozyme of Streptococcus pneumonia reveals evolutionary mobile domains (1999), Mol. Microbiol., 33, 128-138.
[Jensen 1972] Jensen, H.B.; Kleppe, K. Effect of ionic strength, pH, amines, and divalent cations on the lytic activity of T 4 lysozyme (1972), Eur. J. Biochem., 28, 116-122.
[Sidhan 1981] Sidhan, V.; Gurnani, S. Isolation and characterization of multiple forms of rat liver lysozymes (1981), Agric. Biol. Chem., 45, 1817-1823.
[Carroll 1979] Carroll, S.F.; Martinez, R.J. Purification and properties of rabbit alveolar macrophage lysozyme (1979), Infect. Immun., 24, 460-467.
[Perkins 1978] Perkins, S.J.; Johnson, L.N.; Machin, P.A.; Phillips, D.C. Crystal structure of egg-white lysozyme of hen in acetate-free medium of lysozyme complexes with N-acetylglucosamine and beta-methyl N-acetylglucosaminide (1978), Biochem. J., 173, 607-616.
[Fernandez-Sousa 1978] Fernandez-Sousa, J.M.; Perez-Castells R.; Rodriguez, R. A simple, one-step chromatographic procedure for the purification of lysozyme (1978), Biochim. Biophys. Acta, 523, 430-434.
[Morita 1978] Morita, T.; Hara, S.; Matsushima, Y. Purification and characterization of lysozyme produced by Streptomyces erythraeus (1978), J. Biochem., 83, 893-903.
[Elwell 1977] Elwell, M.L.; Schellman, J.A. Stability of phage T4 lysozymes. I. Native properties and thermal stability of wild type and two mutant lysozymes (1977), Biochim. Biophys. Acta, 494, 367-383.
[Yonath 1977a] Yonath, A.; Sielecki, A.; Moult, J.; Podjarny, A.; Traub, W. Crystallographic studies of protein denaturation and renaturation. 1. Effects of denaturants on volume and X-ray pattern of cross-linked triclinic lysozyme crystals (1977), Biochemistry, 16, 1413-1417.
[Yonath 1977b] Yonath, A.; Podjarny, A.; Honig, B.; Sielecki, A.; Traub, W. Crystallographic studies of protein denaturation and renaturation. 2. Sodium dodecyl sulfate induced structural changes in triclinic lysozyme (1977), Biochemistry, 16, 1418-1430.
[White 1977] White, T.J.; Mross, G.A.; Osserman, E.F.; Wilson, A.C. Primary structure of rat lysozyme (1977), Biochemistry, 16, 1430-1436.
[Yoshimoto 1976] Yoshimoto, T.; Tobiishi, M.; Tsuru, D. Affinity chromatographic purification of human lysozyme, with special reference to human leukemia lysozyme (1976), J. Biochem., 80, 703-709.
[Raghunathan 1976] Raghunathan, R.; Shantoo, G. Structure-activity studies on mammalian tissue lytic enzymes: chemical characterization and substrate specificity of rat kidney nuclear lysozyme (1976), Int. J. Pept. Protein Res., 8, 349-356.
[Junowicz 1975] Junowicz, E.; Charm, S.E. Purification of lysozyme by affinity chromatography (1975), FEBS Lett., 57, 219-221.
[Wang 1991] Wang, S.L.; Murao, S.; Arai, M. Inhibition of lysozyme activity by acidic polymers (1991), Agric. Biol. Chem., 55, 1401-1402.
[Elwell 1975] Elwell, M.; Schellman, J. Phage T4 lysozyme. Physical properties and reversible unfolding (1975), Biochim. Biophys. Acta, 386, 309-323.
[Guenther 1974] Guenther, H.L.; Sorgente, N.; Guenther, H.E.; Eisenstein, R.; Kuettner, K.E. Lysozyme in preosseous cartilage. VI. Purification, characterization and localization of mammalian cartilage lysozyme (1974), Biochim. Biophys. Acta, 372, 321-334.
[Tsugita 1971] Tsugita, A. Phage lysozyme and other lytic enzymes (1971), The Enzymes, 3rd Ed. (Boyer, P. D. , ed. ), 5, 343-411.
[Barel 1972] Barel, A.O.; Prieels, J.P.; Maes, E.; Looze, Y.; Leonis, J. Comparative physicochemical studies of human alpha-lactalbumin and human lysozyme (1972), Biochim. Biophys. Acta, 257, 288-296.
[Hermann 1971] Hermann, J.; Jolles, J.; Jolles, P. Multiple forms of duck-egg white lysozyme. Primary structure of two duck lysozymes (1971), Eur. J. Biochem., 24, 12-17.
[Howard 1967] Howard, J.B.; Glazer, A.N. Studies of the physicochemical and enzymatic properties of papaya lysozyme (1967), J. Biol. Chem., 242, 5715-5723.
[Hawiger 1968] Hawiger, J. Purification and properties of lysozyme produced by Staphylococcus aureus (1968), J. Bacteriol., 95, 376-384.
[LaRue 1970] LaRue, J.N.; Speck, J.C. Turkey egg white lysozyme. Preparation of the crystalline enzyme and investigation of the amino acid sequence (1970), J. Biol. Chem., 245, 1985-1991.
[Hermann 1970] Hermann, J.; Jolles, J. The primary structure of duck egg-white lysozyme II (1970), Biochim. Biophys. Acta, 200, 178-179.
[Canfield 1971] Canfield, R.E.; Kammerman, S.; Sobel, J.H.; Morgan, F.J. Primary structure of lysozymes from man and goose (1971), Nature New Biol., 232, 16-17.
[Balekjian 1969] Balekjian, A.Y.; Hoerman, K.C.; Berzinskas, V.J. Lysozyme of the human parotid gland secretion: its purification and physicochemical properties (1969), Biochem. Biophys. Res. Commun., 35, 887-894.
[Glazer 1969] Glazer, A.N.; Barel, A.O.; Howard, J.B.; Brown, D.M. Isolation and characterization of fig lysozyme (1969), J. Biol. Chem., 244, 3583-3589.
[Parry 1969] Parry, R.M.; Chandan, R.C.; Shahani, K.M. Isolation and Characterization of human milk lysozyme (1969), Arch. Biochem. Biophys., 103, 59-65.
[Van den Berg 1999] Van den Berg, B.; Chung, E.W.; Robinson, C.V.; Dobson, C.M. Characterization of the dominant oxidative folding intermediate of hen lysozyme (1999), J. Mol. Biol., 290, 781-796.
[Morozova-Roche 1997] Morozova-Roche, L.A.; Arico-Muendel, C.C.; Haynie, D.T.; Emelyanenko, V.I.; Van Dael, H.; Dobson, C.M. Structural characterization and comparison of the native and A-states of equine lysozyme (1997), J. Mol. Biol., 268, 903-921.
[Bernard 1990] Bernard, M.; Canioni, P.; Cozzone, P.; Berthou, J.; Jolles, P. Effect of inhibitors on conformational changes in hen lysozyme around thermal transition point in solution and solid state (1990), Int. J. Protein Res., 36, 46-55.
[Shu 1998] Shu, Y.; Maki, S.; Nakamura, S.; Kato, A. Double-glycosylated lysozyme at positions 19 and 49 constructed by genetic modification and its surface functional properties (1998), J. Agric. Food Chem., 46, 2433-2438.
[Koshiba 1999] Koshiba, T.; Hayashi, T.; Miwako, I.; Kumagai, I.; Ikura, T.; Kawano, K.; Nitta, K.; Kuwajima, K. Expression of a synthetic gene encoding canine milk lysozyme in Escherichia coli and characterization of the expressed protein (1999), Protein Eng., 12, 429-435.
[Mande 2000] Mande, S.C.; Sobhia, M.E. Structural characterization of protein-denaturant interactions: Crystal structures of hen egg-white lysozyme in complex with DMSO and guanidinium chloride (2000), Protein Eng., 13, 133-141.
[Kuroki 1998] Kuroki, R.; Yutani, K. Structural and thermodynamic responses of mutations at a Ca2+ binding site engineered into human lysozyme (1998), J. Biol. Chem., 273, 34310-34315.
[Moss 1997] Moss, J.M.; Van Damme, M.P.I.; Murphy, W.H.; Stanton, P.G.; Thomas, P.; Preston, B.N. Purification, characterization, and biosynthesis of bovine cartilage lysozyme isoforms (1997), Arch. Biochem. Biophys., 339, 172-182.
[Van Damme 1994] Van Damme, M.P.I.; Moss, J.M.; Murphy, W.H.; Preston, B.N. Binding properties of glycosaminoglucans to lysozyme - Effect of salt and molecular weight (1994), Arch. Biochem. Biophys., 310, 16-24.
[Fischer 1992] Fischer, B.; Summer, I.; Goodenough, P. Analysis of catalytic properties of hen egg white lysozyme during renaturation from denatured and reduced material (1992), Arch. Biochem. Biophys., 298, 361-364.
[Denton 1991] Denton, M.E.; Scheraga, H.A. Spectroscopic, immunochemical, and thermodynamic properties of carboxymethyl(Cys6, Cys127)-hen egg white lysozyme (1991), J. Protein Chem., 10, 213-232.
[Ito 1990] Ito, Y.; Yamada, H.; Nakamura, S.; Imoto, T. Purification, amino acid sequence, and some properties of rabbit kidney lysozyme (1990), J. Biochem., 107, 236-241.
[Kikuchi 1994] Kikuchi, M.; Ikehara, M. From genesis to function of proteins: investigation of general principles by engineering human lysozyme (1994), Protein Eng., 7, 735-742.
[Pechkova 2005] Pechkova, E.; Sivozhelezov, V.; Tropiano, G.; Fiordoro, S.; Nicolini, C. Comparison of lysozyme structures derived from thin-film-based and classical crystals (2005), Acta Crystallogr. Sect. D, 61, 803-808.
[Brinkmann 2006] Brinkmann, C.; Weiss, M.S.; Weckert, E. The structure of the hexagonal crystal form of hen egg-white lysozyme (2006), Acta Crystallogr. Sect. D, 62, 349-355.
[Lopez-Jaramillo 2005] Lopez-Jaramillo, F.J.; Perez-Banderas, F.; Hernandez-Mateo, F.; Santoyo-Gonzalez, F. Production, crystallization and X-ray characterization of chemically glycosylated hen egg-white lysozyme (2005), Acta Crystallogr. Sect. F, 61, 435-438.
[Xu 2004] Xu, X.; Kashima, O.; Saito, A.; Azakami, H.; Kato, A. Structural and functional properties of chicken lysozyme fused serine-rich heptapeptides at the C-terminus (2004), Biosci. Biotechnol. Biochem., 68, 1273-1278.
[Pooart 2005] Pooart, J.; Torikata, T.; Araki, T. Enzymatic properties of rhea lysozyme (2005), Biosci. Biotechnol. Biochem., 69, 103-112.
[Ohkuri 2005] Ohkuri, T.; Imoto, T.; Ueda, T. Characterization of refolded hen lysozyme variant lacking two outside disulfide bonds (2005), Biosci. Biotechnol. Biochem., 69, 1206-1208.
[Lavigne 2004] Lavigne, R.; Briers, Y.; Hertveldt, K.; Robben, J.; Volckaert, G. Identification and characterization of a highly thermostable bacteriophage lysozyme (2004), Cell. Mol. Life Sci., 61, 2753-2759.
[Xue 2004] Xue, Q.; Schey, K.L.; Volety, A.K.; Chu, F.E.; La Peyre, J.F. Purification and characterization of lysozyme from plasma of the eastern oyster (Crassostrea irginica) (2004), Comp. Biochem. Physiol. B, 139B, 11-25.
[Zhao 2006] Zhao, Y.; Jin, Y.; Lee, W.H.; Zhang, Y. Purification of a lysozyme from skin secretions of Bufo andrewsi (2006), Comp. Biochem. Physiol. C, 142, 46-52.
[Callewaert 2005] Callewaert, L.; Masschalck, B.; Deckers, D.; Nakimbugwe, D.; Atanassova, M.; Aertsen, A.; Michiels, C.W. Purification of Ivy, a lysozyme inhibitor from Escherichia coli, and characterization of its specificity for various lysozymes (2005), Enzyme Microb. Technol., 37, 205-211.
[Nakimbugwe 2006a] Nakimbugwe, D.; Masschalck, B.; Deckers, D.; Callewaert, L.; Aertsen, A.; Michiels, C.W. Cell wall substrate specificity of six different lysozymes and lysozyme ihibitory activity of bacterial extracts (2006), FEMS Microbiol. Lett., 259, 41-46.
[Liu 2004] Liu, F.; Cui, L.; Cox-Foster, D.; Felton, G.W. Characterization of a salivary lysozyme in larval Helicoverpa zea (2004), J. Chem. Ecol., 30, 2439-2457.
[Curcio 2005] Curcio, E.; Simone, S.; di Profio, G.; Drioli, E.; Cassetta, A.; Lamba, D. Membrane crystallization of lysozyme under forced solution flow (2005), J. Membr. Sci., 257, 134-143.
[van de Weert 2004] van de Weert, M.; Andersen, M.B.; Frokjaer, S. Complex coacervation of lysozyme and heparin: complex characterization and protein stability (2004), Pharm. Res., 21, 2354-2359.
[Su 2006] Su, C.; Chiang, B.H. Partitioning and purification of lysozyme from chicken egg white using aqueous two-phase system (2006), Proc. Biochem., 41, 257-263.
[Donovan 2006] Donovan, D.M.; Foster-Frey, J.; Dong, S.; Rousseau, G.M.; Moineau, S.; Pritchard, D.G. The cell lysis activity of the Streptococcus agalactiae bacteriophage B30 endolysin relies on the cysteine, histidine-dependent amidohydrolase/peptidase domain (2006), Appl. Environ. Microbiol., 72, 5108-5112.
[Ye 2008] Ye, J.; Wang, C.; Chen, X.; Guo, S.; Sun, M. Marine lysozyme from a marine bacterium that inhibits angiogenesis and tumor growth (2008), Appl. Microbiol. Biotechnol., 77, 1261-1267.
[Park 2006] Park, W.K.; Chung, J.W.; Kim, Y.K.; Chung, S.C.; Kho, H.S. Influences of animal mucins on lysozyme activity in solution and on hydroxyapatite surfaces (2006), Arch. Oral Biol., 51, 861-869.
[Zheng 2006] Zheng, Q.; Gong, T.; Sun, X.; Zhang, Z.R. Synthesis, characterization and in vitro evaluation of triptolide-lysozyme conjugate for renal targeting delivery of triptolide (2006), Arch. Pharm. Res., 29, 1164-1170.
[Li 2007] Li, S.; Li, B.; Fei, Y.; Jiang, D.; Sheng, Y.; Sun, Y.; Zhang, J. Exon grafting yields a "two active-site" lysozyme (2007), Biochem. Biophys. Res. Commun., 358, 997-1001.
[Nakatani 2007] Nakatani, H.; Maki, K.; Saeki, K.; Aizawa, T.; Demura, M.; Kawano, K.; Tomoda, S.; Kuwajima, K. Equilibrium and kinetics of the folding and unfolding of canine milk lysozyme (2007), Biochemistry, 46, 5238-5251.
[Smeller 2006] Smeller, L.; Meersman, F.; Heremans, K. Refolding studies using pressure: the folding landscape of lysozyme in the pressure-temperature plane (2006), Biochim. Biophys. Acta, 1764, 497-505.
[Desai 2006] Desai, A.; Lee, C.; Sharma, L.; Sharma, A. Lysozyme refolding with cyclodextrins: structure-activity relationship (2006), Biochimie, 88, 1435-1445.
[Kyomuhendo 2007] Kyomuhendo, P.; Myrnes, B.; Nilsen, I.W. A cold-active salmon goose-type lysozyme with high heat tolerance (2007), Cell. Mol. Life Sci., 64, 2841-2847.
[Razavet 2007] Razavet, M.; Artero, V.; Cavazza, C.; Oudart, Y.; Lebrun, C.; Fontecilla-Camps, J.C.; Fontecave, M. Tricarbonylmanganese(I)-lysozyme complex: a structurally characterized organometallic protein (2007), Chem. Commun. (Camb. ), 27, 2805-2807.
[Leon-Sicairos 2006] Leon-Sicairos, N.; Lopez-Soto, F.; Reyes-Lopez, M.; Godinez-Vargas, D.; Ordaz-Pichardo, C.; de la Garza, M. Amoebicidal activity of milk, apo-lactoferrin, sIgA and lysozyme (2006), Clin. Med. Res., 4, 106-113.
[Thammasirirak 2006] Thammasirirak, S.; Ponkham, P.; Preecharram, S.; Khanchanuan, R.; Phonyothee, P.; Daduang, S.; Srisomsap, C.; Araki, T.; Svasti, J. Purification, characterization and comparison of reptile lysozymes (2006), Comp. Biochem. Physiol. C, 143, 209-217.
[Manas 2006] Manas, P.; Munoz, B.; Sanz, D.; Condon, S. Inactivation of lysozyme by ultrasonic waves under pressure at different temperatures (2006), Enzyme Microb. Technol., 39, 1177-1182.
[Miyauchi 2006] Miyauchi, K.; Matsumiya, M.; Mochizuki, A. Purification and characterization of lysozyme from purple washington clam Saxidomus purpuratus (2006), Fish. Sci., 72, 1300-1305.
[Miyauchi 2007] Miyauchi, K.; Tsubuku, N.; Matsumiya, M.; Mochizuki, A. Characterization of lysozymes from three shellfish (2007), Fish. Sci., 73, 1404-1406.
[Yan 2008] Yan, C.L.; Ding, B.X.; Lan, X.M.; Guo, S.B.; Xie, Y.Y.; Wang, C.B. The toxicity study on marine low-temperature lysozyme (2008), Food Chem. Toxicol., 46, 604-609.
[Sugahara 2007] Sugahara, K.; Yokoi, K.J.; Nakamura, Y.; Nishino, T.; Yamakawa, A.; Taketo, A.; Kodaira, K. Mutational and biochemical analyses of the endolysin Lys(gaY) encoded by the Lactobacillus gasseri JCM 1131T phage phi gaY (2007), Gene, 404, 41-52.
[Dixit 2006] Dixit, R.; Dixit, S.; Gakhar, S. Identification and characterization of a new putative c-type lysozyme from malaria vector Anopheles stephensi (2006), Indian J. Biochem. Biophys., 43, 15-19.
[Yaghoubi 2007] Yaghoubi, H.; Khajeh, K.; Hosseinkhani, S.; Ranjbar, B.; Naderi-Manesh, H. Application of zero-length cross-linking to form lysozyme, horseradish peroxidase and lysozyme-peroxidase dimers: Activity and stability (2007), Int. J. Biol. Macromol., 41, 624-630.
[Nakimbugwe 2006b] Nakimbugwe, D.; Masschalck, B.; Atanassova, M.; Zewdie-Bosuener, A.; Michiels, C.W. Comparison of bactericidal activity of six lysozymes at atmospheric pressure and under high hydrostatic pressure (2006), Int. J. Food Microbiol., 108, 355-363.
[Chhabra 2007] Chhabra, S.; Sachdeva, V.; Singh, S. Influence of end groups on in vitro release and biological activity of lysozyme from a phase-sensitive smart polymer-based in situ gel forming controlled release drug delivery system (2007), Int. J. Pharm., 342, 72-77.
[Shashilov 2008] Shashilov, V.A.; Lednev, I.K. 2D Correlation deep UV resonance Raman spectroscopy of early events of lysozyme fibrillation: kinetic mechanism and potential interpretation pitfalls (2008), J. Am. Chem. Soc., 130, 309-317.
[Nascimento 2008] Nascimento, J.G.; Guerreiro-Pereira, M.C.; Costa, S.F.; Sao-Jose, C.; Santos, M.A. Nisin-triggered activity of Lys44, the secreted endolysin from Oenococcus oeni phage fOg44 (2008), J. Bacteriol., 190, 457-461.
[Kawamura 2006] Kawamura, S.; Ohno, K.; Ohkuma, M.; Chijiiwa, Y.; Torikata, T. Experimental verification of the crucial roles of Glu73 in the catalytic activity and structural stability of goose type lysozyme (2006), J. Biochem., 140, 75-85.
[Alcantara 2007] Alcantara, E.H.; Kim, D.H.; Do, S.I.; Lee, S.S. Bi-functional activities of chimeric lysozymes constructed by domain swapping between bacteriophage T7 and K11 lysozymes (2007), J. Biochem. Mol. Biol., 40, 539-546.
[Goto 2007] Goto, T.; Abe, Y.; Kakuta, Y.; Takeshita, K.; Imoto, T.; Ueda, T. Crystal structure of Tapes japonica lysozyme with substrate analogue: structural basis of the catalytic mechanism and manifestation of its chitinase activity accompanied by quaternary structural change (2007), J. Biol. Chem., 282, 27459-27467.
[Nohara 2007] Nohara, D.; Hizikata, H.; Asami, O. Enhancement of the activity of renatured lysozyme by protein disulfide isomerase (2007), J. Biosci. Bioeng., 104, 235-237.
[Altintas 2007] Altintas, E.B.; Tuezmen, N.; Candan, N.; Denizli, A. Use of magnetic poly(glycidyl methacrylate) monosize beads for the purification of lysozyme in batch system (2007), J. Chromatogr. B, 853, 105-113.
[Yu 2006] Yu, Z.; Meng, Q.; Yu, H.; Fan, B.; Yu, S.; Fei, J.; Wang, L.; Dai, Y.; Li, N. Expression and bioactivity of recombinant human lysozyme in the milk of transgenic mice (2006), J. Dairy Sci., 89, 2911-2918.
[Lerbret 2007] Lerbret, A.; Bordat, P.; Affouard, F.; Hedoux, A.; Guinet, Y.; Descamps, M. How do trehalose, maltose, and sucrose influence some structural and dynamical properties of lysozyme? Insight from molecular dynamics simulations (2007), J. Phys. Chem. B, 111, 9410-9420.
[Zhang 2006] Zhang, G.; Darius, S.; Smith, S.R.; Ritchie, S.J. In vitro inhibitory effect of hen egg white lysozyme on Clostridium perfringens type A associated with broiler necrotic enteritis and its alpha-toxin production (2006), Lett. Appl. Microbiol., 42, 138-143.
[Tsuchiya 2007] Tsuchiya, Y.; Morioka, K.; Yoshida, K.; Shirai, J.; Kokuho, T.; Inumaru, S. Effect of N-terminal mutation of human lysozyme on enzymatic activity (2007), Nucleic Acids Symp. Ser., 51, 465-466.
[Chang 2006] Chang, Y.; Chu, L.; Tsai, J.; Chiu, S. Kinetic study of immobilized lysozyme on the extrudate-shaped NaY zeolite (2006), Process Biochem., 41, 1864-1874.
[Chijiiwa 2006] Chijiiwa, Y.; Kawamura, S.; Torikata, T.; Araki, T. Amino acid sequence and activity of green turtle (Chelonia mydas) lysozyme (2006), Protein J., 25, 336-344.
[Permyakov 2006] Permyakov, S.E.; Khokhlova, T.I.; Nazipova, A.A.; Zhadan, A.P.; Morozova-Roche, L.A.; Permyakov, E.A. Calcium-binding and temperature induced transitions in equine lysozyme: new insights from the pCa-temperature "phase diagrams" (2006), Proteins, 65, 984-998.
[Xiong 2008] Xiong, R.; Chen, J.; Chen, J. Secreted expression of human lysozyme in the yeast Pichia pastoris under the direction of the signal peptide from human serum albumin (2008), Biotechnol. Appl. Biochem., 51, 129-134.
[Hannig 2009] Hannig, C.; Spitzmueller, B.; Hannig, M. Characterisation of lysozyme activity in the in situ pellicle using a fluorimetric assay (2009), Clin. Oral Investig., 13, 15-21.
[Kawamura 2008b] Kawamura, S.; Ohkuma, M.; Chijiiwa, Y.; Kohno, D.; Nakagawa, H.; Hirakawa, H.; Kuhara, S.; Torikata, T. Role of disulfide bonds in goose-type lysozyme (2008), FEBS J., 275, 2818-2830.
[Andrejko 2008] Andrejko, M.; Mizerska-Dudka, M.; Jakubowicz, T. Changes in Galleria mellonella lysozyme level and activity during Pseudomonas aeruginosa infection (2008), Folia Microbiol. (Praha), 53, 147-151.
[Monterroso 2008] Monterroso, B.; Saiz, J.L.; Garcia, P.; Garcia, J.L.; Menendez, M. Insights into the structure-function relationships of pneumococcal cell wall lysozymes, LytC and Cpl-1 (2008), J. Biol. Chem., 283, 28618-28628.
[Frare 2009] Frare, E.; Mossuto, M.F.; de Laureto, P.P.; Tolin, S.; Menzer, L.; Dumoulin, M.; Dobson, C.M.; Fontana, A. Characterization of oligomeric species on the aggregation pathway of human lysozyme (2009), J. Mol. Biol., 387, 17-27.
[Kyomuhendo 2008] Kyomuhendo, P.; Nilsen, I.W.; Brandsdal, B.O.; Smalas, A.O. Structural evidence for lack of inhibition of fish goose-type lysozymes by a bacterial inhibitor of lysozyme (2008), J. Mol. Model., 14, 777-788.
[Brundige 2008] Brundige, D.R.; Maga, E.A.; Klasing, K.C.; Murray, J.D. Lysozyme transgenic goats milk influences gastrointestinal morphology in young pigs (2008), J. Nutr., 138, 921-926.
[Nonaka 2008] Nonaka, Y.; Aizawa, T.; Akieda, D.; Yasui, M.; Watanabe, M.; Watanabe, N.; Tanaka, I.; Kamiya, M.; Mizuguchi, M.; Demura, M.; Kawano, K. Spontaneous asparaginyl deamidation of canine milk lysozyme under mild conditions (2008), Proteins, 72, 313-322.
[Niu 2010] Niu, S.; Luo, M.; Huang, A.; Yin, Y.; Wang, D. Purification, crystallization and preliminary X-ray studies of the putative lysozyme SP0987 from Streptococcus pneumoniae (2010), Acta Crystallogr. Sect. F, 66, 286-288.
[Wang 2009b] Wang, G.; Dong, X.; Sun, Y. The role of disulfide bond formation in the conformational folding kinetics of denatured/reduced lysozyme (2009), Biochem. Eng. J., 46, 7-11.
[Matsuoka 2009] Matsuoka, T.; Hamada, H.; Matsumoto, K.; Shiraki, K. Indispensable structure of solution additives to prevent inactivation of lysozyme for heating and refolding (2009), Biotechnol. Prog., 25, 1515-1524.
[Martinez-Fleites 2009] Martinez-Fleites, C.; Korczynska, J.E.; Davies, G.J.; Cope, M.J.; Turkenburg, J.P.; Taylor, E.J. The crystal structure of a family GH25 lysozyme from Bacillus anthracis implies a neighboring-group catalytic mechanism with retention of anomeric configuration (2009), Carbohydr. Res., 344, 1753-1757.
[Helland 2009] Helland, R.; Larsen, R.L.; Finstad, S.; Kyomuhendo, P.; Larsen, A.N. Crystal structures of g-type lysozyme from Atlantic cod shed new light on substrate binding and the catalytic mechanism (2009), Cell. Mol. Life Sci., 66, 2585-2598.
[Van Herreweghe 2010] Van Herreweghe, J.M.; Vanderkelen, L.; Callewaert, L.; Aertsen, A.; Compernolle, G.; Declerck, P.J.; Michiels, C.W. Lysozyme inhibitor conferring bacterial tolerance to invertebrate type lysozyme (2010), Cell. Mol. Life Sci., 67, 1177-1188.
[Zhao 2010] Zhao, J.; Qiu, L.; Ning, X.; Chen, A.; Wu, H.; Li, C. Cloning and characterization of an invertebrate type lysozyme from Venerupis philippinarum (2010), Comp. Biochem. Physiol. B, 156, 56-60.
[Raccosta 2010] Raccosta, S.; Manno, M.; Bulone, D.; Giacomazza, D.; Militello, V.; Martorana, V.; Biagio, P. Irreversible gelation of thermally unfolded proteins: structural and mechanical properties of lysozyme aggregates (2010), Eur. Biophys. J., 39, 1007-1017.
[Wolman 2010] Wolman, F.; Copello, G.; Mebert, A.; Targovnik, A.; Miranda, M.; Navarro del Canizo, A.; Diaz, L.; Cascone, O. Egg white lysozyme purification with a chitin-silica-based affinity chromatographic matrix (2010), Eur. Food Res. Technol., 231, 181-188.
[da Silva Freitas 2010] da Silva Freitas, D.; Abrahao-Neto, J. Biochemical and biophysical characterization of lysozyme modified by PEGylation (2010), Int. J. Pharm., 392, 111-117.
[Subbaraman 2010] Subbaraman, L.N.; Jones, L. Kinetics of lysozyme activity recovered from conventional and silicone hydrogel contact lens materials (2010), J. Biomat. Sci. Polym. Ed., 21, 343-358.
[Cong 2009] Cong, L.; Yang, X.; Wang, X.; Tada, M.; Lu, M.; Liu, H.; Zhu, B. Characterization of an i-type lysozyme gene from the sea cucumber Stichopus japonicus, and enzymatic and nonenzymatic antimicrobial activities of its recombinant protein (2009), J. Biosci. Bioeng., 107, 583-588.
[Chakraborti 2010] Chakraborti, S.; Chatterjee, T.; Joshi, P.; Poddar, A.; Bhattacharyya, B.; Singh, S.P.; Gupta, V.; Chakrabarti, P. Structure and activity of lysozyme on binding to ZnO nanoparticles (2010), Langmuir, 26, 3506-3513.
[Mai 2009] Mai, W.; Hu, C. Molecular cloning, characterization, expression and antibacterial analysis of a lysozyme homologue from Fenneropenaeus merguiensis (2009), Mol. Biol. Rep., 36, 1587-1595.
[Byrne 2010] Byrne, N.; Angell, C.A. The solubility of hen lysozyme in ethylammonium nitrate/H2O mixtures and a novel approach to protein crystallization (2010), Molecules, 15, 793-803.
[Casaite 2009] Casaite, V.; Bruzyte, S.; Bukauskas, V.; Setkus, A.; Morozova-Roche, L.A.; Meskys, R. Expression and purification of active recombinant equine lysozyme in Escherichia coli (2009), Protein Eng. Des. Sel., 22, 649-654.
[Ansari 2010] Ansari, M.A.; Zubair, S.; Atif, S.M.; Kashif, M.; Khan, N.; Rehan, M.; Anwar, T.; Iqbal, A.; Owais, M. Identification and characterization of molten globule-like state of hen egg-white lysozyme in presence of salts under alkaline conditions (2010), Protein Pept. Lett., 17, 11-17.
[Ito 2010] Ito, L.; Shiraki, K.; Yamaguchi, H. Amino acids and glycine ethyl ester as new crystallization reagents for lysozyme (2010), Acta Crystallogr. Sect. F, 66, 750-754.
[Krupyanskii 2011] Krupyanskii, Y.; Knox, P.; Loiko, N.; Abdulnasirov, E.; Korotina, O.; Stepanov, S.; Zakharova, N.; Nikolaev, Y.; El-Registan, G.; Rubin, A. Influence of chemical chaperones on the properties of lysozyme and the reaction center protein from Rhodobacter sphaeroides (2011), Biofizika, 56, 8-23.
[Groebner 2010] Groebner, S.; Fritz, E.; Schoch, F.; Schaller, M.; Berger, A.C.; Bitzer, M.; Autenrieth, I.B. Lysozyme activates Enterococcus faecium to induce necrotic cell death in macrophages (2010), Cell. Mol. Life Sci., 67, 3331-3344.
[Moghadam 2011] Moghadam, T.T.; Ranjbar, B.; Khajeh, K.; Etezad, S.M.; Khalifeh, K.; Ganjalikhany, M.R. Interaction of lysozyme with gold nanorods: conformation and activity investigations (2011), Int. J. Biol. Macromol., 49, 629-636.
[Gill 2011] Gill, A.; Scanlon, T.C.; Osipovitch, D.C.; Madden, D.R.; Griswold, K.E. Crystal structure of a charge engineered human lysozyme having enhanced bactericidal activity (2011), PLoS ONE, 6, e16788.
[Yang 2011] Yang, B.; Wang, J.; Tang, B.; Liu, Y.; Guo, C.; Yang, P.; Yu, T.; Li, R.; Zhao, J.; Zhang, L.; Dai, Y.; Li, N. Characterization of bioactive recombinant human lysozyme expressed in milk of cloned transgenic cattle (2011), PLoS ONE, 6, e17593.
[Evran 2010] Evran, S.; Yasa, I.; Telefoncu, A. Modification of lysozyme with oleoyl chloride for broadening the antimicrobial specificity (2010), Prep. Biochem. Biotechnol., 40, 316-325.
[Calderon 2011] Calderon, C.; Abuin, E.; Lissi, E.; Montecinos, R. Effect of human serum albumin on the kinetics of 4-methylumbelliferyl-beta-D-N-N'-N'' triacetylchitotrioside hydrolysis catalyzed by hen egg white lysozyme (2011), Protein J., 30, 367-373.
[Permyakov 2010] Permyakov, S.; Khokhlova, T.; Uversky, V.; Permyakov, E. Analysis of Ca2+/Mg2+ selectivity in alpha-lactalbumin and Ca2+-binding lysozyme reveals a distinct Mg2+-specific site in lysozyme (2010), Proteins, 78, 2609-2624.
[Wang 2011] Wang, N.; Wang, Y.; Li, G.; Sun, N.; Liu, D. Expression, characterization, and antimicrobial ability of T4 lysozyme from methylotrophic yeast Hansenula polymorpha A16 (2011), Sci. China Life Sci., 54, 520-526.
[Park 2012] Park, S.; Yoe, S. Overexpression and purification of recombinant lysozyme from Agrius convolvuli expressed as inclusion body in Escherichia coli (2012), Anim. Cells Sys., 16, 455-461.
[Liburdi 2012] Liburdi, K.; Straniero, R.; Benucci, I.; Vittoria Garzillo, A.M.; Esti, M. Lysozyme immobilized on micro-sized magnetic particles: kinetic parameters at wine pH (2012), Appl. Biochem. Biotechnol., 166, 1736-1746.
[Dang 2013] Dang, L.P.; Fang, W.Z.; Li, Y.; Wang, Q.; Xiao, H.Z.; Wang, Z.Z. Ionic liquid-induced structural and activity changes in hen egg white lysozyme (2013), Appl. Biochem. Biotechnol., 169, 290-300.
[Ernest 2014] Ernest, V.; Gajalakshmi, S.; Mukherjee, A.; Chandrasekaran, N. Enhanced activity of lysozyme-AgNP conjugate with synergic antibacterial effect without damaging the catalytic site of lysozyme (2014), Artif. Cells Nanomed. Biotechnol., 42, 336-343.
[Baskova 2012] Baskova, I.; Kharitonova, O.; Zavalova, L. Lysozyme activity of the salivary gland secretion of the medicinal leeches H. verbana, H. medicinalis, and H. orientalis (2012), Biochemistry (Moscow), 6, 138-143.
[Sziegat 2012] Sziegat, F.; Silvers, R.; Haehnke, M.; Jensen, M.R.; Blackledge, M.; Wirmer-Bartoschek, J.; Schwalbe, H. Disentangling the coil: modulation of conformational and dynamic properties by site-directed mutation in the non-native state of hen egg white lysozyme (2012), Biochemistry, 51, 3361-3372.
[Navarra 2013] Navarra, G.; Troia, F.; Militello, V.; Leone, M. Characterization of the nucleation process of lysozyme at physiological pH: primary but not sole process (2013), Biophys. Chem., 177-178, 24-33.
[Barros 2013] Barros, G.O.; Ballen, M.A.; Woodard, S.L.; Wilken, L.R.; White, S.G.; Damaj, M.B.; Mirkov, T.E.; Nikolov, Z.L. Recovery of bovine lysozyme from transgenic sugarcane stalks: extraction, membrane filtration, and purification (2013), Bioprocess Biosyst. Eng., 36, 1407-1416.
[Hinds Vaughan 2013] Hinds Vaughan, N.; Smith, S.L. Isolation and characterization of a c-type lysozyme from the nurse shark (2013), Fish Shellfish Immunol., 35, 1824-1828.
[Kim 2012] Kim, M.; Park, M.; Jeong, Y. Purification and characterization of lysozyme from filipino venus, Ruditapes philippinarum (2012), Food Sci. Biotechnol., 21, 1463-1468.
[Moghadam 2012] Moghadam, T.T.; Ranjbar, B.; Khajeh, K. Conformation and activity of lysozyme on binding to two types of gold nanorods: a comparative study (2012), Int. J. Biol. Macromol., 51, 91-96.
[Derde 2014] Derde, M.; Guerin-Dubiard, C.; Lechevalier, V.; Cochet, M.F.; Jan, S.; Baron, F.; Gautier, M.; Vie, V.; Nau, F. Dry-heating of lysozyme increases its activity against Escherichia coli membranes (2014), J. Agric. Food Chem., 62, 1692-1700.